# Hexose 1-phosphate
KEGG compound C01002

Properties:
Formula: C6H13O9P
Exact mass: 260.0297
Mol weight: 260.14

Cross-references:
PubChem: 4248
J-GLOBAL: J2.731.066D
